SCN4B (Homo sapiens): relations recorded in Comparative Toxicogenomics Database
Gene-to-gene relations here were derived automatically, often by joining two papers through a shared chemical. They need not mean that one gene acts on the other.

SCN4B has its expression controlled by NOG [PMID 27188386].
SCN4B is affected by Arsenic Trioxide [PMID 26705709]; CGP 52608 [PMID 28238834]; Resveratrol [PMID 23557933]; acrylamide [PMID 28959563, 32763439]; aflatoxin B1 [PMID 27153756]; aldehyde [PMID 25014914]; all-trans-retinoic acid [PMID 23830798, 34742744]; benzo[a]pyrene [PMID 27901495]; benzo[a]pyrene diol epoxide I [PMID 20382639]; benzo[e]pyrene [PMID 30157460]; bis(2-ethylhexyl) phthalate [PMID 31163220]; butanal [PMID 26079696]; dorsomorphin [PMID 27188386]; doxorubicin [PMID 28940058, 29803840, 30031762]; entinostat [PMID 26272509]; etoposide [PMID 29397400]; methapyrilene [PMID 30157460]; nickel atom [PMID 25583101]; panobinostat [PMID 26272509, 27188386]; pentanal [PMID 26079696]; phenylmercury acetate [PMID 27188386]; propanal [PMID 26079696]; silicon dioxide [PMID 25895662]; sunitinib [PMID 31533062]; tebuconazole [PMID 30458266].
SCN4B is affected by trichostatin A [PMID 24935251, 26272509, 27188386]; valproic acid [PMID 23179753, 24383497, 26272509, 27188386, 28001369, 29154799]; vorinostat [PMID 26272509, 27188386].
SCN4B is in a complex with RORA.